MNXR104951: L-tryptophan transport in via sodium symport

Reaction: Na(+) (MNXM27) [side 1] + L-tryptophan (MNXM741553) [side 1] = Na(+) (MNXM27) [side 2] + L-tryptophan (MNXM741553) [side 2]
Mass and charge balanced. Transport between compartments.
Compounds:
- Na(+) (MNXM27; chebi:29101), Na, charge 1, SMILES [Na+]
- L-tryptophan (MNXM741553; chebi:57912), C11H12N2O2, charge 0, SMILES [NH3+][C@@H](CC1=CNC2=C1C=CC=C2)C(=O)[O-]

The same reaction in each source database:
- BiGG TRPt4 (L-tryptophan transport in via sodium symport): Sodium [cytosol] + L-Tryptophan [cytosol] = Sodium [extracellular] + L-Tryptophan [extracellular]
- Rhea 68252: L-tryptophan(in) + Na(+)(in) = L-tryptophan(out) + Na(+)(out)
- VMH TRPt4: Sodium [extracellular] + L-tryptophan [extracellular] => Sodium [cytosol] + L-tryptophan [cytosol]
